TJP2 mutation
KEGG variant 9414v1, Homo sapiens
Type: Loss of function
Gene: TJP2  tight junction protein 2 isoform 1

[Variations]
  mutations; OmimVar: 607709

[Networks]
  IgSF CAM signaling (nt06546)

[Diseases]
  Progressive familial intrahepatic cholestasis (H00624)
  Familial hypercholanemia (H01935)

[References]
  Sambrotta M et al. Mutations in TJP2 cause progressive cholestatic liver disease. Nat Genet 46:326-8 (2014) doi:10.1038/ng.2918
  Carlton VE et al. Complex inheritance of familial hypercholanemia with associated mutations in TJP2 and BAAT. Nat Genet 34:91-6 (2003) doi:10.1038/ng1147
